TRNA-queuosine biosynthesis in Pseudomonas aeruginosa (strain ATCC 15692 / DSM 22644 / CIP 104116 / JCM 14847 / LMG 12228 / 1C / PRS 101 / PAO1)

Class: tRNA modification

Member: S-adenosylmethionine:tRNA ribosyltransferase-isomerase, gene queA (PA3824), UniProt Q9HXH8, EC 2.4.99.17
  7-aminomethyl-7-carbaguanosine(34) in tRNA + S-adenosyl-L-methionine = epoxyqueuosine(34) in tRNA + adenine + L-methionine + 2 H(+) [RHEA:32155]
  Location: Cytoplasm
  Function: Transfers and isomerizes the ribose moiety from AdoMet to the 7-aminomethyl group of 7-deazaguanine (preQ1-tRNA) to give epoxyqueuosine (oQ-tRNA).
  Evidence for the pathway: by sequence model
Member: NADPH-dependent 7-cyano-7-deazaguanine reductase, gene queF (PA2806), UniProt Q9I037, EC 1.7.1.13
  7-aminomethyl-7-carbaguanine + 2 NADP(+) = 7-cyano-7-carbaguanine + 2 NADPH + 3 H(+) [RHEA:13409]
  Location: Cytoplasm
  Function: Catalyzes the NADPH-dependent reduction of 7-cyano-7-deazaguanine (preQ0) to 7-aminomethyl-7-deazaguanine (preQ1).
  Evidence for the pathway: by sequence model
Member: Epoxyqueuosine reductase, gene queG (PA4950), UniProt Q9HUL4, EC 1.17.99.6
  epoxyqueuosine(34) in tRNA + AH2 = queuosine(34) in tRNA + A + H2O [RHEA:32159]
  Cofactors: cob(II)alamin, [4Fe-4S] cluster
  Location: Cytoplasm
  Function: Catalyzes the conversion of epoxyqueuosine (oQ) to queuosine (Q), which is a hypermodified base found in the wobble positions of tRNA(Asp), tRNA(Asn), tRNA(His) and tRNA(Tyr).
  Evidence for the pathway: by sequence model
Member: Queuine tRNA-ribosyltransferase, gene tgt (PA3823), UniProt Q9HXH9, EC 2.4.2.29
  7-aminomethyl-7-carbaguanine + guanosine(34) in tRNA = 7-aminomethyl-7-carbaguanosine(34) in tRNA + guanine [RHEA:24104]
  Cofactors: Zn(2+)
  Function: Catalyzes the base-exchange of a guanine (G) residue with the queuine precursor 7-aminomethyl-7-deazaguanine (PreQ1) at position 34 (anticodon wobble position) in tRNAs with GU(N) anticodons (tRNA-Asp, -Asn, -His and -Tyr). Catalysis occurs through a double-displacement mechanism. The nucleophile active site attacks the C1' of nucleotide 34 to detach the guanine base from the RNA, forming a covalent enzyme-RNA intermediate. The proton acceptor active site deprotonates the incoming PreQ1, allowing a nucleophilic attack on the C1' of the ribose to form the product. After dissociation, two additional enzymatic reactions on the tRNA convert PreQ1 to queuine (Q), resulting in the hypermodified nucleoside queuosine (7-(((4,5-cis-dihydroxy-2-cyclopenten-1-yl)amino)methyl)-7-deazaguanosine).
  Evidence for the pathway: by sequence model
